Metabolic reorganization favors reductive conditions in T cells
Redox-Sensitive Signaling in Inflammatory T cells and in Autoimmune Disease. Cornelia M. Weyand, et al. Free Radic Biol Med. 2018 Sep;125:36-43. PMC6128787, F1

Healthy T cells undergoing activation have high energy and biosynthetic needs. They upregulate glucose import and glycolysis, driving mitochondrial activity and ROS production. T cells from patients with rheumatoid arthritis (RA) prefer shunting of glucose into the pentose phosphate pathway, thus reducing mitochondrial ROS production and enhancing NADPH generation. The outcome is a reduction of ATP and an intracellular milieu depleted of ROS. ROS, reactive oxygen species; ATP, adenosine triphosphate; NADPH, nicotinamide adenine dinucleotide phosphate
